# WASF1 (WASP family member 1)

Organism: Homo sapiens
Source: PhosphoSitePlus regulatory sites

Modified sites with a known effect (1):
- Y125 phosphorylation: PIPLQETyDVCEQPP | function: molecular association, regulation | process: cytoskeletal reorganization | protein binding: Arp3 (induced) | PMID 16317717

Protein type: Cytoskeletal; Motility/polarity/chemotaxis
UniProt: Q92558
